Reaction: dTDP-3-amino-4-oxo-2,3,6-trideoxy-L-allose <=> dTDP-L-ristosamine
KEGG reaction R11139

[Equation]
dTDP-3-amino-4-oxo-2,3,6-trideoxy-L-allose <=> dTDP-L-ristosamine

[Compounds]
dTDP-L-ristosamine (C18092, C16H27N3O13P2)
dTDP-3-amino-4-oxo-2,3,6-trideoxy-L-allose (C21137, C16H25N3O13P2)

[Substrate-product pairs]
dTDP-L-ristosamine / dTDP-3-amino-4-oxo-2,3,6-trideoxy-L-allose (RC00182)

[Pathways]
Staurosporine biosynthesis (map00404)
Biosynthesis of secondary metabolites (map01110)
Biosynthesis of nucleotide sugars (map01250)

[Orthologs]
dTDP-3-amino-4-oxo-2,3,6-trideoxy-L-allose reductase (staK, K20085)

[Comment]
unclear reaction
